A compound

Properties:
  Formula: C10H13NO
  Exact mass: 163.0997
  Mol weight: 163.22

Classification:
  Narcotics and psychotropics in Japan [br08308.html] > Narcotics by Cabinet Order Article 1 (163 substances)

The compound described above: Methcathinone
KEGG compound C22783
Also called: 2-Methylamino-1-phenylpropan-1-one

Cross-references:
  CAS: 5650-44-2
  PubChem: 497620138
